MNXR204784: reaction in the MetaNetX namespace

Reaction: FADH2 + 2,4,7,10,13,16-docosahexenoylcoa + 2 H(+) = (4Z,7Z,10Z,13Z,16Z)-docosapentaenoyl-CoA + FAD
Mass and charge balanced.
Compounds:
- FADH2 (MNXM1105762; chebi:58307), C27H33N9O15P2, charge -2, SMILES CC1=CC2=C(C=C1C)N(C[C@H](O)[C@H](O)[C@H](O)COP(=O)([O-])OP(=O)([O-])OC[C@H]1O[C@@H](N3C=NC4=C3N=CN=C4N)[C@H](O)[C@@H]1O)C1=C(N2)C(=O)NC(=O)N1
- 2,4,7,10,13,16-docosahexenoylcoa (MNXM1560604; vmhM:docohexcoa), C43H62N7O17P3S, charge -4, SMILES CCCCC/C=C/C/C=C/C/C=C/C/C=C/C/C=C/C=C/C(=O)SCCN=C([O-])CCN=C([O-])[C@H](O)C(C)(C)COP(=O)(O)OP(=O)(O)OC[C@H]1O[C@@H](N2C=NC3=C(N)N=CN=C32)[C@H](O)[C@@H]1OP(=O)([O-])[O-]
- H(+) (MNXM1; mnx:PROTON), H, charge 1, SMILES [H+]
- (4Z,7Z,10Z,13Z,16Z)-docosapentaenoyl-CoA (MNXM1106061; chebi:76368), C43H64N7O17P3S, charge -4, SMILES CCCCC/C=C\C/C=C\C/C=C\C/C=C\C/C=C\CCC(=O)SCCNC(=O)CCNC(=O)[C@H](O)C(C)(C)COP(=O)([O-])OP(=O)([O-])OC[C@H]1O[C@@H](N2C=NC3=C2N=CN=C3N)[C@H](O)[C@@H]1OP(=O)([O-])[O-]
- FAD (MNXM1364149; chebi:57692), C27H33N9O15P2, charge 0, SMILES CC1=CC2=C(C=C1C)N(C[C@H](O)[C@H](O)[C@H](O)COP(=O)(O)OP(=O)(O)OC[C@H]1O[C@@H](N3C=NC4=C3N=CN=C4N)[C@H](O)[C@@H]1O)C1=NC(=O)NC(=O)C1=N2

The same reaction in each source database:
- VMH FAOXC225C226m: Flavin adenine dinucleotide oxidized + docosa-4,7,10,13,16-pentaenoyl coenzyme A => Flavin adenine dinucleotide reduced + 2,4,7,10,13,16-docosahexenoylcoa
